Relations of Homo sapiens TSC2 in PathBank, through Pathway Commons
These relations were computed from reaction records, so a cited paper may support only one of the underlying steps.

TSC2 is in a complex with TSC1 [PMID 14651849, 14681455, 15780592, 15972957, 22795129, 24529379 and 2 more].